Pathway figure: Proposed conserved cyclic adenosine monophosphate–protein kinase A (cAMP‐PKA) pathway for Fusarium graminearum and F. verticillioides
Paper: Conservation and divergence of the cyclic adenosine monophosphate–protein kinase A (cAMP–PKA) pathway in two plant‐pathogenic fungi: Fusarium graminearum and F. verticillioides . Li Guo, et al. Mol Plant Pathol. 2016 Feb;17(2):196-209. PMC4736682, F3
Automatic matches of the figure's words to Homo sapiens gene names (unchecked): SIT1, RBPJ, NMUR1, BPTF

Caption: Proposed conserved cyclic adenosine monophosphate–protein kinase A (cAMP‐PKA) pathway for Fusarium graminearum and F. verticillioides. Endogenous cAMP produced by FAC1 activates CPK1 and other CPKs to regulate many conserved biological functions (blue boxes), such as metabolism, protein synthesis, the cell cycle, homeostasis, ion transport and chromatin remodelling via orthologous genes differentially expressed in both species (ovals). These processes are dependent on FAC1 (blue arrows) or FAC1–CPK1 (black arrows), and cAMP can activate CPK1 and regulate detoxification and iron transport, including siderophore transport, independently of FAC1 (green arrows). Cellular function association is based on functional enrichment of differentially expressed genes (DEGs) in the Δfac1 and Δcpk1 mutants (Tables S2 and S3) using FunCat (Munich Information Center for Protein Sequences, MIPS). Fusarium graminearum and F. verticillioides gene annotations are derived from the Fusarium genome annotation database (MIPS) and yeast homology information (Saccharomyces Genome Database). GPCR, G protein‐coupled receptor.
